Caption: Biosynthetic pathway of l-valine. The minus sign indicates a negative effect of l-valine on the indicated reaction, as determined in P. chrysogenum and A. chrysogenum. See the text for details.
Paper: Molecular Regulation of β-Lactam Biosynthesis  in Filamentous Fungi. Axel A. Brakhage. Microbiol Mol Biol Rev. 1998 Sep;62(3):547-585. PMC98925, F8
Pathway figure: Biosynthetic pathway of l-valine
